MNXR158742: Acyl Coenzyme A:Cholesterol O-Acyltransferase

Reaction: cholesteryl behenate (MNXM45918) + CoA (MNXM727276) = cholesterol (MNXM726122) + docosanoyl-CoA (MNXM726559)
Mass and charge balanced.

The same reaction in each source database:
- BiGG HMR_3653 (Acyl Coenzyme A:Cholesterol O-Acyltransferase): Coenzyme A + Cholest-5-En-3Beta-Yl Docosanoate = Chsterol c + Docosanoyl Coenzyme A
- VMH HMR_3653: cholesterol + docosanoylcoa => Coenzyme A + Cholest-5-En-3Beta-Yl Docosanoate
